ModelSEED biochemistry: compounds

ribonucleotidyl-uridine-RNA (cpd43160): reaction: ribonucleotidyl-uridine-RNA <=> a 3'-end 2',3'-cyclophospho-ribonucleotide-RNA + a 5'-end dephospho-uridine-RNA (rxn56397)
a 5'-end dephospho-uridine-RNA (cpd43162): reaction: ribonucleotidyl-uridine-RNA <=> a 3'-end 2',3'-cyclophospho-ribonucleotide-RNA + a 5'-end dephospho-uridine-RNA (rxn56397)
N(6)-methyl-L-lysyl(8)-[histone H2AZ] (cpd43163): reaction: S-Adenosyl-L-methionine + L-lysyl(8)-[histone H2AZ] <=> S-Adenosyl-homocysteine + H+ + N(6)-methyl-L-lysyl(8)-[histone H2AZ] (rxn56401)
L-lysyl(8)-[histone H2AZ] (cpd43164): reaction: S-Adenosyl-L-methionine + L-lysyl(8)-[histone H2AZ] <=> S-Adenosyl-homocysteine + H+ + N(6)-methyl-L-lysyl(8)-[histone H2AZ] (rxn56401)
3-O-{6-O-sulfo-N-acetyl-beta-D-glucosaminyl-(1->3)-beta-D-galactosyl-(1->3)-N-acetyl-alpha-D-galactosaminyl}-L-seryl-[protein] (cpd43165): reaction: 3-phosphoadenylylsulfate + 3-O-{N-acetyl-beta-D-glucosaminyl-(1->3)-beta-D-galactosyl-(1->3)-N-acetyl-alpha-D-galactosaminyl}-L-seryl-[protein] <=> Adenosine 3-5-bisphosphate + H+ + 3-O-{6-O-sulfo-N-acetyl-beta-D-glucosaminyl-(1->3)-beta-D-galactosyl-(1->3)-N-acetyl-alpha-D-galactosaminyl}-L-seryl-[protein] (rxn56414)
3-O-{N-acetyl-beta-D-glucosaminyl-(1->3)-beta-D-galactosyl-(1->3)-N-acetyl-alpha-D-galactosaminyl}-L-seryl-[protein] (cpd43166): reaction: 3-phosphoadenylylsulfate + 3-O-{N-acetyl-beta-D-glucosaminyl-(1->3)-beta-D-galactosyl-(1->3)-N-acetyl-alpha-D-galactosaminyl}-L-seryl-[protein] <=> Adenosine 3-5-bisphosphate + H+ + 3-O-{6-O-sulfo-N-acetyl-beta-D-glucosaminyl-(1->3)-beta-D-galactosyl-(1->3)-N-acetyl-alpha-D-galactosaminyl}-L-seryl-[protein] (rxn56414)
3-O-{6-O-sulfo-N-acetyl-beta-D-glucosaminyl-(1->3)-beta-D-galactosyl-(1->3)-N-acetyl-alpha-D-galactosaminyl}-L-threonyl-[protein] (cpd43168): reaction: 3-phosphoadenylylsulfate + 3-O-{N-acetyl-beta-D-glucosaminyl-(1->3)-beta-D-galactosyl-(1->3)-N-acetyl-alpha-D-galactosaminyl}-L-threonyl-[protein] <=> Adenosine 3-5-bisphosphate + H+ + 3-O-{6-O-sulfo-N-acetyl-beta-D-glucosaminyl-(1->3)-beta-D-galactosyl-(1->3)-N-acetyl-alpha-D-galactosaminyl}-L-threonyl-[protein] (rxn56413)
3-O-{N-acetyl-beta-D-glucosaminyl-(1->3)-beta-D-galactosyl-(1->3)-N-acetyl-alpha-D-galactosaminyl}-L-threonyl-[protein] (cpd43169): reaction: 3-phosphoadenylylsulfate + 3-O-{N-acetyl-beta-D-glucosaminyl-(1->3)-beta-D-galactosyl-(1->3)-N-acetyl-alpha-D-galactosaminyl}-L-threonyl-[protein] <=> Adenosine 3-5-bisphosphate + H+ + 3-O-{6-O-sulfo-N-acetyl-beta-D-glucosaminyl-(1->3)-beta-D-galactosyl-(1->3)-N-acetyl-alpha-D-galactosaminyl}-L-threonyl-[protein] (rxn56413)
a 3'-end uridylyl-uridine-RNA (cpd43171): reaction: a 3'-end uridylyl-uridine-RNA <=> Uridine + a 3'-end 2',3'-cyclophospho-uridine-RNA (rxn52205)
a 3'-end uridylyl-adenosine-RNA (cpd43173): reaction: a 3'-end uridylyl-adenosine-RNA <=> Adenosine + a 3'-end 2',3'-cyclophospho-uridine-RNA (rxn56421)
3-oxo-6-carboxyhexanoyl-[ACP] (cpd43174): reaction: H+ + Glutaryl-CoA + Malonyl-acyl-carrierprotein- <=> CoA + CO2 + 3-oxo-6-carboxyhexanoyl-[ACP] (rxn56422)
a 3'-end 3'-phosphouridine-RNA (cpd43175): reaction: H2O + a 3'-end 2',3'-cyclophospho-uridine-RNA <=> H+ + a 3'-end 3'-phosphouridine-RNA (rxn56427)
3-O-{beta-D-galactosyl-(1->3)-[beta-D-galactosyl-(1->4)-6-O-sulfo-N-acetyl-beta-D-glucosaminyl-(1->6)]-N-acetyl-alpha-D-galactosaminyl}-L-threonyl-[protein] (cpd43176): reaction: UDP-D-galactopyranose + 3-O-{beta-D-galactosyl-(1->3)-[6-O-sulfo-N-acetyl-beta-D-glucosaminyl-(1->6)]-N-acetyl-alpha-D-galactosaminyl}-L-threonyl-[protein] <=> UDP + H+ + 3-O-{beta-D-galactosyl-(1->3)-[beta-D-galactosyl-(1->4)-6-O-sulfo-N-acetyl-beta-D-glucosaminyl-(1->6)]-N-acetyl-alpha-D-galactosaminyl}-L-threonyl-[protein] (rxn56417)
3-O-{beta-D-galactosyl-(1->3)-[beta-D-galactosyl-(1->4)-6-O-sulfo-N-acetyl-beta-D-glucosaminyl-(1->6)]-N-acetyl-alpha-D-galactosaminyl}-L-seryl-[protein] (cpd43177): reaction: UDP-D-galactopyranose + 3-O-{beta-D-galactosyl-(1->3)-[6-O-sulfo-N-acetyl-beta-D-glucosaminyl-(1->6)]-N-acetyl-alpha-D-galactosaminyl}-L-seryl-[protein] <=> UDP + H+ + 3-O-{beta-D-galactosyl-(1->3)-[beta-D-galactosyl-(1->4)-6-O-sulfo-N-acetyl-beta-D-glucosaminyl-(1->6)]-N-acetyl-alpha-D-galactosaminyl}-L-seryl-[protein] (rxn56432)
[protein]-D-aspartate (cpd43178): reaction: S-Adenosyl-L-methionine + [protein]-D-aspartate <=> S-Adenosyl-homocysteine + [protein]-D-aspartate methyl ester (rxn56451)
[protein]-D-aspartate methyl ester (cpd43179): reaction: S-Adenosyl-L-methionine + [protein]-D-aspartate <=> S-Adenosyl-homocysteine + [protein]-D-aspartate methyl ester (rxn56451)
a 3'-end ribonucleotide-RNA (cpd43183): reaction: H2O + a ribonucleotidyl-ribonucleotide-RNA <=> H+ + a 5'-end (5'-phospho)-ribonucleoside-RNA + a 3'-end ribonucleotide-RNA (rxn56463)
O-fatty acyl-L-seryl-[protein] (cpd43184): reaction: C26-CoA + L-seryl-[protein] <=> CoA + O-fatty acyl-L-seryl-[protein] (rxn56499)
O-butanoyl-L-seryl-[protein] (cpd43185): reaction: Butyryl-CoA + L-seryl-[protein] <=> CoA + O-butanoyl-L-seryl-[protein] (rxn56500)
O-pentanoyl-L-seryl-[protein] (cpd43186): reaction: Pentanoyl-CoA + L-seryl-[protein] <=> CoA + O-pentanoyl-L-seryl-[protein] (rxn56501)
O-hexanoyl-L-seryl-[protein] (cpd43187): reaction: Hexanoyl-CoA + L-seryl-[protein] <=> CoA + O-hexanoyl-L-seryl-[protein] (rxn56502)
O-heptanoyl-L-seryl-[protein] (cpd43188): reaction: heptanoyl-CoA + L-seryl-[protein] <=> CoA + O-heptanoyl-L-seryl-[protein] (rxn56503)
O-nonanoyl-L-seryl-[protein] (cpd43189): reaction: Nonanoyl-CoA + L-seryl-[protein] <=> CoA + O-nonanoyl-L-seryl-[protein] (rxn56504)
O-dodecanoyl-L-seryl-[protein] (cpd43190): reaction: Lauroyl-CoA + L-seryl-[protein] <=> CoA + O-dodecanoyl-L-seryl-[protein] (rxn56505)
O-tetradecanoyl-L-seryl-[protein] (cpd43191): reaction: Myristoyl-CoA + L-seryl-[protein] <=> CoA + O-tetradecanoyl-L-seryl-[protein] (rxn56506)
3-O-[alpha-D-Xyl-(1->3)-beta-D-GlcA-(1->4)-beta-D-Xyl-(1->4)-Rib-ol-P-Rib-ol-P-3-beta-D-GalNAc-(1->3)-beta-D-GlcNAc-(1->4)-(O-6-P-alpha-D-Man)]-Thr-[protein] (cpd43194): reaction: UDP-xylose + 3-O-[beta-D-GlcA-(1->3)-beta-D-Xyl-(1->4)-Rib-ol-P-Rib-ol-P-3-beta-D-GalNAc-(1->3)-beta-D-GlcNAc-(1->4)-(O-6-P-alpha-D-Man)]-Thr-[protein] <=> UDP + H+ + 3-O-[alpha-D-Xyl-(1->3)-beta-D-GlcA-(1->4)-beta-D-Xyl-(1->4)-Rib-ol-P-Rib-ol-P-3-beta-D-GalNAc-(1->3)-beta-D-GlcNAc-(1->4)-(O-6-P-alpha-D-Man)]-Thr-[protein] (rxn54276)
(2S,3R)-3-farnesyl-2,3-dihydro-2,N(alpha)-cyclo-L-tryptophyl-[protein] (cpd43195): reaction: Farnesyldiphosphate + L-tryptophyl-[protein] <=> PPi + (2S,3R)-3-farnesyl-2,3-dihydro-2,N(alpha)-cyclo-L-tryptophyl-[protein] (rxn56519)
phycoerythrobilin-L-cysteinyl(82)-[C-phycoerythrin alpha-subunit] (cpd43196): reaction: phycoerythrobilin-L-cysteinyl(82)-[C-phycoerythrin alpha-subunit] <=> (2R,3E)-phycoerythrobilin + apo-L-cysteinyl(82)-[C-phycoerythrin alpha-subunit] (rxn56563)
phycoerythrobilin-L-cysteinyl(48)/L-cysteinyl(59)-[C-phycoerythrin beta-subunit] (cpd43197): reaction: phycoerythrobilin-L-cysteinyl(48)/L-cysteinyl(59)-[C-phycoerythrin beta-subunit] <=> (2R,3E)-phycoerythrobilin + apo-L-cysteinyl(48)/L-cysteinyl(59)-[C-phycoerythrin beta-subunit] (rxn56564)
apo-L-cysteinyl(48)/L-cysteinyl(59)-[C-phycoerythrin beta-subunit] (cpd43198): reaction: phycoerythrobilin-L-cysteinyl(48)/L-cysteinyl(59)-[C-phycoerythrin beta-subunit] <=> (2R,3E)-phycoerythrobilin + apo-L-cysteinyl(48)/L-cysteinyl(59)-[C-phycoerythrin beta-subunit] (rxn56564)
apo-L-cysteinyl(82)-[C-phycoerythrin alpha-subunit] (cpd43199): reaction: phycoerythrobilin-L-cysteinyl(82)-[C-phycoerythrin alpha-subunit] <=> (2R,3E)-phycoerythrobilin + apo-L-cysteinyl(82)-[C-phycoerythrin alpha-subunit] (rxn56563)
apo-[aryl-carrier protein] (cpd43200): reaction: CoA + apo-[aryl-carrier protein] <=> Adenosine 3-5-bisphosphate + H+ + holo-[aryl-carrier protein] (rxn52617)
glutathionyl-S-S-[glutaredoxin] (cpd43204): reaction: GSH + H+ + Arsenate + [glutaredoxin]-dithiol <=> H2O + Arsenite + glutathionyl-S-S-[glutaredoxin] (rxn49449)
Co(I)-[quaternary-amine-specific corrinoid protein] (cpd43206): reaction: H+ + Carnitine + Co(I)-[quaternary-amine-specific corrinoid protein] <=> (3R)-4-(dimethylamino)-3-hydroxybutanoate + methyl-Co(III)-[quaternary-amine-specific corrinoid protein] (rxn56703)
methyl-Co(III)-[quaternary-amine-specific corrinoid protein] (cpd43207): reaction: H+ + Carnitine + Co(I)-[quaternary-amine-specific corrinoid protein] <=> (3R)-4-(dimethylamino)-3-hydroxybutanoate + methyl-Co(III)-[quaternary-amine-specific corrinoid protein] (rxn56703)
ADP-riboxanated L-argininyl-[protein] (cpd43208): reaction: NAD + L-Arginyl-protein <=> NH3 + H+ + Nicotinamide + ADP-riboxanated L-argininyl-[protein] (rxn56723)
(R)-N6-(S8-glutaryldihydrolipoyl)-L-lysyl-[dihydrolipoyllysine-residue succinyltransferase] (cpd43209): reaction: H+ + 2-Oxoadipate + (R)-N(6)-lipoyl-L-lysyl-[dihydrolipoyllysine-residue succinyltransferase] <=> CO2 + (R)-N6-(S8-glutaryldihydrolipoyl)-L-lysyl-[dihydrolipoyllysine-residue succinyltransferase] (rxn56740)
N-terminal L-methionyl-[tubulin] (cpd43210): reaction: Acetyl-CoA + N-terminal L-methionyl-[tubulin] <=> CoA + H+ + N-terminal N(alpha)-acetyl-L-methionyl-[tubulin] (rxn56747)
N-terminal N(alpha)-acetyl-L-methionyl-[tubulin] (cpd43211): reaction: Acetyl-CoA + N-terminal L-methionyl-[tubulin] <=> CoA + H+ + N-terminal N(alpha)-acetyl-L-methionyl-[tubulin] (rxn56747)
N(4)-{beta-D-GlcNAc-(1->2)-[beta-D-GlcNAc-(1->4)]-alpha-D-Man-(1->3)-[alpha-D-Man-(1->6)]-beta-D-Man-(1->4)-beta-D-GlcNAc-(1->4)-beta-D-GlcNAc}-L-asparaginyl-[protein] (cpd43212): reaction: UDP-N-acetylglucosamine + N(4)-{beta-D-GlcNAc-(1->2)-alpha-D-Man-(1->3)-[alpha-D-Man-(1->6)]-beta-D-Man-(1->4)-beta-D-GlcNAc-(1->4)-beta-D-GlcNAc}-L-asparaginyl-[protein] <=> UDP + H+ + N(4)-{beta-D-GlcNAc-(1->2)-[beta-D-GlcNAc-(1->4)]-alpha-D-Man-(1->3)-[alpha-D-Man-(1->6)]-beta-D-Man-(1->4)-beta-D-GlcNAc-(1->4)-beta-D-GlcNAc}-L-asparaginyl-[protein] (rxn56748)
N(4)-{beta-D-GlcNAc-(1->2)-alpha-D-Man-(1->3)-[beta-D-GlcNAc-(1->2)-{beta-D-GlcNAc-(1->6)}-alpha-D-Man-(1->6)]-beta-D-Man-(1->4)-beta-D-GlcNAc-(1->4)-beta-D-GlcNAc}-asparaginyl-[protein] (cpd43213): reaction: UDP-N-acetylglucosamine + N(4)-{beta-D-GlcNAc-(1->2)-alpha-D-Man-(1->3)-[beta-D-GlcNAc-(1->2)-{beta-D-GlcNAc-(1->6)}-alpha-D-Man-(1->6)]-beta-D-Man-(1->4)-beta-D-GlcNAc-(1->4)-beta-D-GlcNAc}-asparaginyl-[protein] <=> UDP + H+ + N(4)-{beta-D-GlcNAc-(1->2)-[beta-D-GlcNAc-(1->4)]-alpha-D-Man-(1->3)-[beta-D-GlcNAc-(1->2)-{beta-D-GlcNAc-(1->6)}-alpha-D-Man-(1->6)]-beta-D-Man-(1->4)-beta-D-GlcNAc-(1->4)-beta-D-GlcNAc}-asparaginyl-[protein] (rxn56749)
N(4)-{beta-D-GlcNAc-(1->2)-[beta-D-GlcNAc-(1->4)]-alpha-D-Man-(1->3)-[beta-D-GlcNAc-(1->2)-{beta-D-GlcNAc-(1->6)}-alpha-D-Man-(1->6)]-beta-D-Man-(1->4)-beta-D-GlcNAc-(1->4)-beta-D-GlcNAc}-asparaginyl-[protein] (cpd43214): reaction: UDP-N-acetylglucosamine + N(4)-{beta-D-GlcNAc-(1->2)-alpha-D-Man-(1->3)-[beta-D-GlcNAc-(1->2)-{beta-D-GlcNAc-(1->6)}-alpha-D-Man-(1->6)]-beta-D-Man-(1->4)-beta-D-GlcNAc-(1->4)-beta-D-GlcNAc}-asparaginyl-[protein] <=> UDP + H+ + N(4)-{beta-D-GlcNAc-(1->2)-[beta-D-GlcNAc-(1->4)]-alpha-D-Man-(1->3)-[beta-D-GlcNAc-(1->2)-{beta-D-GlcNAc-(1->6)}-alpha-D-Man-(1->6)]-beta-D-Man-(1->4)-beta-D-GlcNAc-(1->4)-beta-D-GlcNAc}-asparaginyl-[protein] (rxn56749)
N(4)-{beta-D-GlcNAc-(1->2)-alpha-D-Man-(1->3)-[alpha-D-Man-(1->6)]-beta-D-Man-(1->4)-beta-D-GlcNAc-(1->4)-[alpha-D-Fuc-(1->6)]-beta-D-GlcNAc}-asparaginyl-[protein] (cpd43215): reaction: UDP-N-acetylglucosamine + N(4)-{beta-D-GlcNAc-(1->2)-alpha-D-Man-(1->3)-[alpha-D-Man-(1->6)]-beta-D-Man-(1->4)-beta-D-GlcNAc-(1->4)-[alpha-D-Fuc-(1->6)]-beta-D-GlcNAc}-asparaginyl-[protein] <=> UDP + H+ + N(4)-{beta-D-GlcNAc-(1->2)-[beta-D-GlcNAc-(1->4)]-alpha-D-Man-(1->3)-[alpha-D-Man-(1->6)]-beta-D-Man-(1->4)-beta-D-GlcNAc-(1->4)-[alpha-D-Fuc-(1->6)]-beta-D-GlcNAc}-asparaginyl-[protein] (rxn56750)